4-amino-4-deoxy-alpha-L-arabinose undecaprenyl phosphate biosynthesis in Pectobacterium carotovorum subsp. carotovorum (strain PC1)

Class: Glycolipid biosynthesis

Sub-pathway: 4-amino-4-deoxy-alpha-L-arabinose undecaprenyl phosphate from UDP-4-deoxy-4-formamido-beta-L-arabinose and undecaprenyl phosphate
Step 1 of 2: Undecaprenyl-phosphate 4-deoxy-4-formamido-L-arabinose transferase, gene arnC (PC1_2927), UniProt C6DAW6, EC 2.4.2.53
  UDP-4-deoxy-4-formamido-beta-L-arabinose + di-trans,octa-cis-undecaprenyl phosphate = 4-deoxy-4-formamido-alpha-L-arabinopyranosyl di-trans,octa-cis-undecaprenyl phosphate + UDP [RHEA:27722]
  Location: Cell inner membrane; Multi-pass membrane protein
  Evidence for the pathway: by sequence model
